iYali: Model specific
Organism: Yarrowia lipolytica
12 reactions.

- 0.388 L-alanine + 0.229 L-arginine + 0.259 L-asparagine + 0.259 L-aspartate + 0.047 L-cysteine + 0.316 L-glutamate + 0.316 L-glutamine + 0.283 L-glycine + 0.148 L-histidine + 0.21 L-isoleucine + 0.421 L-leucine + 0.334 L-lysine + 0.148 L-methionine + 0.229 L-phenylalanine + 0.225 L-proline + 0.269 L-serine + 0.292 L-threonine + 0.047 L-tryptophan + 0.148 L-tyrosine + 0.292 L-valine → protein in the cytoplasm. Amino acid composition, no gene assigned. Modeling reaction
- protein + lipids + 0.4415 (1-3)-beta-D-glucan + 0.0757 AMP + 86.7881 ATP + 0.4068 chitin + 0.0578 CMP + 0.0383 dAMP + 0.0377 dCMP + 0.0377 dGMP + 0.0383 dTMP + 0.093 GMP + 86.7881 H2O + 0.1104 mannan + 0.0032 trehalose + 0.0623 UMP → 86.7881 ADP + biomass + 86.7881 H+ + 86.7881 phosphate in the cytoplasm. Biomass production, no gene assigned. Modeling reaction
- ATP → ADP + phosphate in the cytoplasm. Non-growth associated maintenance (NGAM), no gene assigned. Modeling reaction
- 0.199 linoleoyl-CoA + 0.003 lauroyl-CoA + 0.002 myristoyl-CoA + 0.19 palmitoyl-CoA + 0.042 stearoyl-CoA + 0.515 oleoyl-CoA ⇌ 0.951 acyl-CoA in the endoplasmic reticulum membrane. Acyl-CoAs pool, no gene assigned. Modeling reaction
- 0.199 linoleoyl-CoA + 0.003 lauroyl-CoA + 0.002 myristoyl-CoA + 0.19 palmitoyl-CoA + 0.042 stearoyl-CoA + 0.515 oleoyl-CoA ⇌ 0.951 acyl-CoA in the lipid particle. Acyl-CoAs pool, no gene assigned. Modeling reaction
- 0.003 lauroyl-CoA + 0.002 myristoyl-CoA + 0.19 palmitoyl-CoA + 0.042 stearoyl-CoA + 0.199 linoleoyl-CoA + 0.515 oleoyl-CoA ⇌ 0.951 acyl-CoA in the mitochondrial membrane. Acyl-CoAs pool, no gene assigned. Modeling reaction
- 0.199 linoleate + 0.003 laurate + 0.002 myristate + 0.19 palmitate + 0.042 stearate + 0.515 oleate ⇌ 0.951 fatty acid in the endoplasmic reticulum membrane. Fatty acids pool, no gene assigned. Modeling reaction
- 0.003 laurate + 0.002 myristate + 0.199 linoleate + 0.515 oleate + 0.19 palmitate + 0.042 stearate ⇌ 0.951 fatty acid in the cell envelope. Fatty acids pool, no gene assigned. Modeling reaction
- 0.199 linoleate + 0.003 laurate + 0.002 myristate + 0.19 palmitate + 0.042 stearate + 0.515 oleate ⇌ 0.951 fatty acid in the lipid particle. Fatty acids pool, no gene assigned. Modeling reaction
- 12.51 triglyceride [lipid particle] + 3.152 fatty acid [lipid particle] + 3.6 1-phosphatidyl-1D-myo-inositol [endoplasmic reticulum membrane] + 0.842 cardiolipin [mitochondrial membrane] + 10.101 phosphatidylethanolamine [lipid particle] + 14.24 phosphatidylcholine [lipid particle] + 3.399 phosphatidate [lipid particle] + 21.176 ergosterol [cytoplasm] + 0.1 ergosteryl palmitoleate [lipid particle] + 0.305 ergosteryl oleate [lipid particle] + 1.967 phosphatidyl-L-serine [endoplasmic reticulum membrane] → 1000 lipids [cytoplasm]. Lipids pool, no gene assigned. Modeling reaction
- 0.003 laurate + 0.002 myristate + 0.19 palmitate + 0.042 stearate + 0.515 oleate + 0.199 linoleate ⇌ 0.951 fatty acid in the mitochondrion. Fatty acids pool, no gene assigned. Modeling reaction
- 0.003 laurate + 0.002 myristate + 0.515 oleate + 0.199 linoleate + 0.19 palmitate + 0.042 stearate ⇌ 0.951 fatty acid in the mitochondrial membrane. Fatty acids pool, no gene assigned. Modeling reaction